Relations of Homo sapiens SLC12A1 in Recon X, through Pathway Commons
These relations were computed from reaction records, so a cited paper may support only one of the underlying steps.

SLC12A1 catalyses a step that follows the step catalysed by ADA [PMID 7629105, 8640224, 10617769, 12381379, 12657561, 12739168 and 1 more]; AKR1A1 [PMID 7629105, 8640224, 10617769, 12009299, 12657561, 12669231 and 1 more]; AKR1B1 [PMID 7629105, 8640224, 10617769, 12009299, 12657561, 12669231 and 1 more]; ALDH1A3 [PMID 5498429, 7629105, 8640224, 10617769, 12657561, 12739168]; ALDH3A1 [PMID 5498429, 7629105, 8640224, 10617769, 12657561, 12739168]; ALDH3B1 [PMID 5498429, 7629105, 8640224, 10617769, 12657561, 12739168]; ALDH3B2 [PMID 5498429, 7629105, 8640224, 10617769, 12657561, 12739168]; AMPD1 [PMID 1400401, 2345176, 7629105, 8640224, 10617769, 12657561 and 1 more]; AMPD2 [PMID 1400401, 2345176, 7629105, 8640224, 10617769, 12657561 and 1 more]; AMPD3 [PMID 1400401, 2345176, 7629105, 8640224, 10617769, 12657561 and 1 more]; AOC1 [PMID 2051998, 3111885, 7040832, 7629105, 8640224, 8920635 and 14 more]; AOC2 [PMID 4156831, 7629105, 8255365, 8640224, 8920635, 9653080 and 10 more]; AOC3 [PMID 2051998, 3111885, 4156831, 7040832, 7629105, 8255365 and 21 more]; ATP1A1 [PMID 2430951, 2477373, 2559024, 2838329, 7629105, 8640224 and 17 more]; ATP1A2 [PMID 2430951, 2477373, 2559024, 2838329, 7629105, 8640224 and 17 more]; ATP1A3 [PMID 2430951, 2477373, 2559024, 2838329, 7629105, 8640224 and 17 more]; ATP1A4 [PMID 2430951, 2477373, 2559024, 2838329, 7629105, 8640224 and 17 more]; ATP1B1 [PMID 2430951, 2477373, 2559024, 2838329, 7629105, 8640224 and 17 more]; ATP1B2 [PMID 2430951, 2477373, 2559024, 2838329, 7629105, 8640224 and 17 more]; ATP1B3 [PMID 2430951, 2477373, 2559024, 2838329, 7629105, 8640224 and 17 more]; ATP1B4 [PMID 7629105, 8640224, 8833915, 9159180, 10456317, 10617769 and 2 more]; ATP4A [PMID 2160952, 7629105, 7900835, 8640224, 10617769, 12657561 and 1 more]; ATP4B [PMID 2160952, 7629105, 7900835, 8640224, 10617769, 12657561 and 1 more]; CDA [PMID 7629105, 7923172, 8001985, 8422236, 8640224, 10617769 and 4 more]; CLTRN [PMID 7629105, 8640224, 10617769, 12657561, 12739168, 15632147 and 4 more].
SLC12A1 catalyses a step that follows the step catalysed by CTH [PMID 6461656, 7629105, 8640224, 10617769, 10727430, 12657561 and 2 more]; DCTD [PMID 7629105, 7642519, 7685356, 8640224, 10617769, 12657561 and 1 more]; FTCD [PMID 7629105, 8640224, 10617769, 12657561, 12739168, 14697341]; GDA [PMID 7629105, 8640224, 10075721, 10617769, 12657561, 12739168]; GMPR [PMID 7629105, 8188226, 8640224, 10617769, 12009299, 12657561 and 1 more]; GMPR2 [PMID 7629105, 8188226, 8640224, 10617769, 12009299, 12657561 and 1 more]; GNPDA1 [PMID 7629105, 8640224, 9714720, 10617769, 12657561, 12739168]; GNPDA2 [PMID 7629105, 8640224, 9714720, 10617769, 12657561, 12739168]; HAL [PMID 7629105, 8530107, 8640224, 10617769, 12657561, 12739168]; HIBCH [PMID 3888072, 7629105, 8640224, 10617769, 12657561, 12739168]; HMBS [PMID 2875434, 7629105, 8640224, 10617769, 12657561, 12739168]; IDH1 [PMID 319948, 894284, 3003502, 4436326, 5114531, 7629105 and 4 more]; IDH2 [PMID 319948, 894284, 3003502, 4436326, 5114531, 7629105 and 4 more]; LPO [PMID 7629105, 8640224, 10617769, 10753880, 12657561, 12739168]; MAOA [PMID 4156831, 7629105, 8255365, 8640224, 8920635, 9653080 and 10 more]; MAOB [PMID 4156831, 7629105, 8255365, 8640224, 8920635, 9653080 and 10 more]; PNPO [PMID 6380540, 7629105, 8640224, 10617769, 12657561, 12739168]; PRDX6 [PMID 7629105, 8640224, 10617769, 10753880, 12657561, 12739168]; RHBG [PMID 1417776, 7629105, 8595899, 8640224, 10444453, 10617769 and 6 more]; RPIA [PMID 6403048, 7629105, 8640224, 10617769, 12072962, 12657561 and 3 more]; RRM1 [PMID 1324004, 2206910, 7629105, 8640224, 10617769, 12657561 and 7 more]; RRM2 [PMID 1324004, 2206910, 7629105, 8640224, 10617769, 12657561 and 7 more]; RRM2B [PMID 1324004, 2206910, 7629105, 8640224, 10617769, 12657561 and 7 more]; SDS [PMID 7629105, 8640224, 10617769, 12361482, 12657561, 12739168]; SLC10A2 [PMID 6469982, 7592981, 7629105, 8132774, 8640224, 9109432 and 5 more].
SLC12A1 catalyses a step that follows the step catalysed by SLC12A3 [PMID 7629105, 8528245, 8640224, 8670281, 8812482, 10617769 and 2 more]; SLC12A4 [PMID 7629105, 8640224, 8663127, 9355073, 9585600, 10187864 and 8 more]; SLC12A5 [PMID 7629105, 8640224, 8663127, 9355073, 9585600, 10187864 and 8 more]; SLC12A6 [PMID 7629105, 8640224, 8663127, 9355073, 9585600, 10187864 and 8 more]; SLC12A7 [PMID 7629105, 8640224, 8663127, 9355073, 9585600, 10187864 and 8 more]; SLC13A1 [PMID 7629105, 8640224, 10617769, 10811962, 11161786, 12657561 and 1 more]; SLC13A2 [PMID 7629105, 8640224, 8946005, 8967342, 10617769, 12177002 and 3 more]; SLC13A3 [PMID 7629105, 8640224, 10099705, 10617769, 10794676, 12657561 and 1 more]; SLC13A4 [PMID 7629105, 8640224, 10535998, 10617769, 12657561, 12739168 and 1 more]; SLC13A5 [PMID 7629105, 8640224, 8946005, 8967342, 10617769, 12177002 and 3 more]; SLC17A1 [PMID 7629105, 8640224, 8815811, 10617769, 12657561, 12739168 and 3 more]; SLC17A2 [PMID 7629105, 8640224, 8815811, 10617769, 12657561, 12739168 and 3 more]; SLC17A3 [PMID 7629105, 8640224, 8815811, 10617769, 12657561, 12739168 and 3 more]; SLC17A4 [PMID 7629105, 8640224, 8815811, 10617769, 12657561, 12739168 and 3 more]; SLC1A1 [PMID 7521911, 7629105, 7791878, 7859077, 8640224, 9108121 and 9 more]; SLC1A2 [PMID 7521911, 7629105, 7791878, 7859077, 8640224, 9108121 and 9 more]; SLC1A4 [PMID 7629105, 8640224, 10617769, 11824937, 12657561, 12739168 and 2 more]; SLC1A5 [PMID 7629105, 8640224, 10617769, 12657561, 12739168, 14530974]; SLC1A6 [PMID 7521911, 7629105, 7791878, 7859077, 8640224, 9108121 and 9 more]; SLC1A7 [PMID 7521911, 7629105, 7791878, 7859077, 8640224, 9108121 and 9 more]; SLC20A1 [PMID 7629105, 8640224, 8815811, 10617769, 12657561, 12739168 and 3 more]; SLC22A5 [PMID 7629105, 8640224, 10617769, 10747860, 10891391, 10930503 and 6 more]; SLC23A1 [PMID 7629105, 8640224, 10471399, 10556483, 10556521, 10617769 and 7 more]; SLC24A2 [PMID 7629105, 8640224, 9355073, 9478004, 9585600, 9856482 and 10 more]; SLC24A3 [PMID 7629105, 8640224, 9355073, 9478004, 9585600, 9856482 and 10 more].
SLC12A1 catalyses a step that follows the step catalysed by SLC25A20 [PMID 7629105, 8640224, 10617769, 10823827, 12657561, 12739168]; SLC26A4 [PMID 7629105, 8640224, 10617769, 12657561, 12739168, 12759755]; SLC27A2 [PMID 7629105, 8640224, 10479480, 10617769, 12657561, 12739168 and 2 more]; SLC27A3 [PMID 7629105, 8640224, 9878842, 10617769, 12657561, 12739168 and 2 more]; SLC27A4 [PMID 7629105, 8640224, 9878842, 10617769, 12657561, 12739168 and 2 more]; SLC27A5 [PMID 7629105, 8640224, 10479480, 10617769, 12657561, 12739168 and 2 more]; SLC28A2 [PMID 7629105, 8640224, 10617769, 12657561, 12739168, 12856181]; SLC28A3 [PMID 7629105, 8640224, 10617769, 12657561, 12739168, 12856181]; SLC34A2 [PMID 7629105, 8640224, 8815811, 10617769, 12657561, 12739168 and 3 more]; SLC34A3 [PMID 7629105, 8640224, 8815811, 10617769, 12657561, 12739168 and 3 more]; SLC38A1 [PMID 1348489, 1376926, 7534987, 7629105, 8640224, 8954799 and 14 more]; SLC38A2 [PMID 1348489, 7534987, 7629105, 8640224, 8954799, 10617769 and 12 more]; SLC38A3 [PMID 7629105, 8640224, 10617769, 10823827, 12657561, 12739168 and 2 more]; SLC38A4 [PMID 1348489, 1376926, 7534987, 7629105, 8640224, 8954799 and 14 more]; SLC38A5 [PMID 7629105, 8640224, 10617769, 10823827, 12657561, 12739168 and 2 more]; SLC3A1 [PMID 7629105, 8640224, 10617769, 12657561, 12739168, 14770310]; SLC3A2 [PMID 1348489, 1376926, 7534987, 7629105, 8640224, 8954799 and 14 more]; SLC4A1 [PMID 7629105, 8640224, 10617769, 11302728, 12027221, 12657561 and 2 more]; SLC4A10 [PMID 7629105, 8640224, 9355073, 9585600, 10362779, 10617769 and 4 more]; SLC4A2 [PMID 7629105, 8640224, 10617769, 11302728, 12027221, 12657561 and 2 more]; SLC4A7 [PMID 7629105, 8640224, 9235899, 9355073, 9585600, 9651366 and 13 more]; SLC4A8 [PMID 7629105, 8640224, 9355073, 9585600, 10362779, 10617769 and 4 more]; SLC4A9 [PMID 7629105, 8640224, 9235899, 9355073, 9585600, 9651366 and 13 more]; SLC5A1 [PMID 1372904, 2490366, 7537337, 7629105, 7789985, 8063771 and 15 more]; SLC5A10 [PMID 1372904, 1415574, 7537337, 7629105, 7789985, 8282810 and 8 more].
SLC12A1 catalyses a step that follows the step catalysed by SLC5A11 [PMID 1372904, 7537337, 7629105, 7789985, 8640224, 10617769 and 6 more]; SLC5A12 [PMID 1372904, 1415574, 7537337, 7629105, 7789985, 8282810 and 8 more]; SLC5A2 [PMID 1372904, 1415574, 7537337, 7629105, 7789985, 8282810 and 8 more]; SLC5A3 [PMID 1372904, 1415574, 2490366, 7537337, 7629105, 7789985 and 19 more]; SLC5A5 [PMID 1372904, 2490366, 7537337, 7629105, 7789985, 8063771 and 13 more]; SLC5A7 [PMID 7629105, 8640224, 10617769, 11027560, 11068039, 12657561 and 2 more]; SLC5A9 [PMID 1372904, 1415574, 7537337, 7629105, 7789985, 8282810 and 9 more]; SLC6A1 [PMID 7629105, 8640224, 10617769, 12657561, 12719981, 12739168]; SLC6A11 [PMID 7629105, 8640224, 10617769, 12657561, 12719981, 12739168]; SLC6A12 [PMID 7629105, 8640224, 10617769, 12657561, 12719981, 12739168]; SLC6A13 [PMID 7629105, 8640224, 10617769, 12657561, 12719981, 12739168]; SLC6A14 [PMID 1348489, 1376926, 7534987, 7629105, 8640224, 8954799 and 17 more]; SLC6A2 [PMID 7629105, 8640224, 10617769, 12657561, 12719981, 12739168]; SLC6A20 [PMID 7629105, 8640224, 10617769, 12657561, 12739168, 15632147 and 4 more]; SLC6A3 [PMID 7629105, 8640224, 10617769, 12657561, 12719981, 12739168]; SLC6A4 [PMID 7629105, 8640224, 10617769, 12657561, 12719981, 12739168]; SLC6A5 [PMID 7629105, 8640224, 10617769, 12657561, 12719981, 12739168]; SLC6A6 [PMID 1324004, 2206910, 7629105, 8010975, 8640224, 10617769 and 7 more]; SLC6A7 [PMID 7629105, 8640224, 10617769, 12657561, 12719981, 12739168]; SLC6A8 [PMID 7629105, 8640224, 10617769, 12657561, 12719981, 12739168]; SLC7A1 [PMID 1348489, 1376926, 7534987, 7629105, 8640224, 8954799 and 14 more]; SLC7A2 [PMID 1348489, 1376926, 7534987, 7629105, 8640224, 8954799 and 14 more]; SLC7A3 [PMID 1348489, 1376926, 7534987, 7629105, 8640224, 8954799 and 14 more]; SLC7A5 [PMID 7629105, 8640224, 10617769, 12657561, 12739168, 14770309 and 1 more]; SLC7A6 [PMID 7629105, 8640224, 10617769, 11546643, 12657561, 12739168 and 3 more].
SLC12A1 catalyses a step that follows the step catalysed by SLC7A7 [PMID 7629105, 8640224, 10617769, 11546643, 12657561, 12739168 and 2 more]; SLC7A9 [PMID 7629105, 8640224, 10617769, 12657561, 12739168, 12811560]; SLC8A2 [PMID 2484986, 7629105, 8640224, 10617769, 12406570, 12657561 and 1 more]; SLC9A1 [PMID 2536298, 2581505, 7629105, 7631746, 7759094, 8199403 and 8 more]; SLC9A2 [PMID 2536298, 2581505, 7629105, 7631746, 7759094, 8199403 and 8 more]; SLC9A3 [PMID 2536298, 2581505, 7629105, 7631746, 7759094, 8199403 and 8 more]; SLC9A4 [PMID 2536298, 2581505, 7629105, 7631746, 7759094, 8199403 and 8 more]; SLC9A7 [PMID 7629105, 8640224, 10617769, 11279194, 12657561, 12739168 and 1 more]; SLC9A8 [PMID 7629105, 8640224, 10617769, 11279194, 12657561, 12739168 and 1 more].
SLC12A1 catalyses a step that precedes the step catalysed by AKR1A1 [PMID 7629105, 8640224, 10617769, 12009299, 12657561, 12669231 and 1 more]; AKR1B1 [PMID 7629105, 8640224, 10617769, 12009299, 12657561, 12669231 and 1 more]; ATP1A1 [PMID 2430951, 2477373, 2559024, 2838329, 7629105, 8640224 and 15 more]; ATP1A2 [PMID 2430951, 2477373, 2559024, 2838329, 7629105, 8640224 and 15 more]; ATP1A3 [PMID 2430951, 2477373, 2559024, 2838329, 7629105, 8640224 and 15 more]; ATP1A4 [PMID 2430951, 2477373, 2559024, 2838329, 7629105, 8640224 and 15 more]; ATP1B1 [PMID 2430951, 2477373, 2559024, 2838329, 7629105, 8640224 and 15 more]; ATP1B2 [PMID 2430951, 2477373, 2559024, 2838329, 7629105, 8640224 and 15 more]; ATP1B3 [PMID 2430951, 2477373, 2559024, 2838329, 7629105, 8640224 and 15 more]; ATP1B4 [PMID 7629105, 8640224, 8833915, 9159180, 10456317, 10617769 and 2 more]; ATP4A [PMID 2160952, 7629105, 7900835, 8640224, 10617769, 12657561 and 1 more]; ATP4B [PMID 2160952, 7629105, 7900835, 8640224, 10617769, 12657561 and 1 more]; CLTRN [PMID 7629105, 8640224, 10617769, 12657561, 12739168, 15632147 and 4 more]; CTPS1 [PMID 7629105, 8640224, 10617769, 12657561, 12739168]; DCTD [PMID 7629105, 7642519, 7685356, 8640224, 10617769, 12657561 and 1 more]; GLUL [PMID 7629105, 8640224, 10617769, 12657561, 12739168]; HIBCH [PMID 3888072, 7629105, 8640224, 10617769, 12657561, 12739168]; LGSN [PMID 7629105, 8640224, 10617769, 12657561, 12739168]; LPO [PMID 7629105, 8640224, 10617769, 10753880, 12657561, 12739168]; PNPO [PMID 6380540, 7629105, 8640224, 10617769, 12657561, 12739168]; PRDX6 [PMID 7629105, 8640224, 10617769, 10753880, 12657561, 12739168]; RHBG [PMID 1417776, 7629105, 8595899, 8640224, 10444453, 10617769 and 6 more]; RPIA [PMID 6403048, 7629105, 8640224, 10617769, 12072962, 12657561 and 3 more]; RRM1 [PMID 1324004, 2206910, 7629105, 8640224, 10617769, 12657561 and 7 more]; RRM2 [PMID 1324004, 2206910, 7629105, 8640224, 10617769, 12657561 and 7 more].
SLC12A1 catalyses a step that precedes the step catalysed by RRM2B [PMID 1324004, 2206910, 7629105, 8640224, 10617769, 12657561 and 7 more]; SLC10A2 [PMID 6469982, 7592981, 7629105, 8132774, 8640224, 9109432 and 5 more]; SLC12A3 [PMID 7629105, 8528245, 8640224, 8670281, 8812482, 10617769 and 2 more]; SLC12A4 [PMID 7629105, 8640224, 8663127, 10187864, 10347194, 10600773 and 6 more]; SLC12A5 [PMID 7629105, 8640224, 8663127, 10187864, 10347194, 10600773 and 6 more]; SLC12A6 [PMID 7629105, 8640224, 8663127, 10187864, 10347194, 10600773 and 7 more]; SLC12A7 [PMID 7629105, 8640224, 8663127, 10187864, 10347194, 10600773 and 6 more]; SLC13A1 [PMID 7629105, 8640224, 10617769, 10811962, 11161786, 12657561 and 1 more]; SLC13A2 [PMID 7629105, 8640224, 8946005, 8967342, 10617769, 12177002 and 3 more]; SLC13A3 [PMID 7629105, 8640224, 10099705, 10617769, 10794676, 12657561 and 1 more]; SLC13A4 [PMID 7629105, 8640224, 10535998, 10617769, 12657561, 12739168 and 1 more]; SLC13A5 [PMID 7629105, 8640224, 8946005, 8967342, 10617769, 12177002 and 3 more]; SLC17A1 [PMID 7629105, 8640224, 8815811, 10617769, 12657561, 12739168 and 3 more]; SLC17A2 [PMID 7629105, 8640224, 8815811, 10617769, 12657561, 12739168 and 3 more]; SLC17A3 [PMID 7629105, 8640224, 8815811, 10617769, 12657561, 12739168 and 4 more]; SLC17A4 [PMID 7629105, 8640224, 8815811, 10617769, 12657561, 12739168 and 3 more]; SLC1A1 [PMID 7521911, 7629105, 7791878, 7859077, 8640224, 9108121 and 10 more]; SLC1A2 [PMID 7521911, 7629105, 7791878, 7859077, 8640224, 9108121 and 7 more]; SLC1A4 [PMID 7629105, 8640224, 10617769, 11824937, 12657561, 12739168 and 2 more]; SLC1A5 [PMID 7629105, 8640224, 10617769, 12657561, 12739168, 14530974]; SLC1A6 [PMID 7521911, 7629105, 7791878, 7859077, 8640224, 9108121 and 7 more]; SLC1A7 [PMID 7521911, 7629105, 7791878, 7859077, 8640224, 9108121 and 7 more]; SLC20A1 [PMID 7629105, 8640224, 8815811, 10617769, 12657561, 12739168 and 3 more]; SLC22A5 [PMID 7629105, 8640224, 10617769, 10747860, 10891391, 10930503 and 6 more]; SLC23A1 [PMID 7629105, 8640224, 10471399, 10556483, 10556521, 10617769 and 7 more].
SLC12A1 catalyses a step that precedes the step catalysed by SLC24A2 [PMID 7629105, 8640224, 9478004, 9856482, 10484410, 10617769 and 8 more]; SLC24A3 [PMID 7629105, 8640224, 9478004, 9856482, 10484410, 10617769 and 8 more]; SLC25A20 [PMID 7629105, 8640224, 10617769, 10823827, 12657561, 12739168]; SLC26A4 [PMID 7629105, 8640224, 10617769, 12657561, 12739168, 12759755]; SLC27A2 [PMID 7629105, 8640224, 10479480, 10617769, 12657561, 12739168 and 2 more]; SLC27A3 [PMID 7629105, 8640224, 9878842, 10617769, 12657561, 12739168 and 2 more]; SLC27A4 [PMID 7629105, 8640224, 9878842, 10617769, 12657561, 12739168 and 2 more]; SLC27A5 [PMID 7629105, 8640224, 10479480, 10617769, 12657561, 12739168 and 2 more]; SLC28A2 [PMID 7629105, 8640224, 10617769, 12657561, 12739168, 12856181]; SLC28A3 [PMID 7629105, 8640224, 10617769, 12657561, 12739168, 12856181]; SLC34A2 [PMID 7629105, 8640224, 8815811, 10617769, 12657561, 12739168 and 3 more]; SLC34A3 [PMID 7629105, 8640224, 8815811, 10617769, 12657561, 12739168 and 3 more]; SLC38A1 [PMID 1348489, 1376926, 7534987, 7629105, 8640224, 8954799 and 14 more]; SLC38A2 [PMID 1348489, 7534987, 7629105, 8640224, 8954799, 10617769 and 12 more]; SLC38A3 [PMID 7629105, 8640224, 10617769, 10823827, 12657561, 12739168 and 2 more]; SLC38A4 [PMID 1348489, 1376926, 7534987, 7629105, 8640224, 8954799 and 14 more]; SLC38A5 [PMID 7629105, 8640224, 10617769, 10823827, 12657561, 12739168 and 2 more]; SLC3A1 [PMID 7629105, 8640224, 10617769, 12657561, 12739168, 14770310]; SLC3A2 [PMID 1348489, 1376926, 7534987, 7629105, 8640224, 8954799 and 14 more]; SLC4A1 [PMID 7629105, 8640224, 10617769, 11302728, 12027221, 12657561 and 2 more]; SLC4A10 [PMID 7629105, 8640224, 10362779, 10617769, 12657561, 12739168 and 2 more]; SLC4A2 [PMID 7629105, 8640224, 10617769, 11302728, 12027221, 12657561 and 2 more]; SLC4A7 [PMID 7629105, 8640224, 9235899, 9651366, 10347222, 10362779 and 11 more]; SLC4A8 [PMID 7629105, 8640224, 10362779, 10617769, 12657561, 12739168 and 2 more]; SLC4A9 [PMID 7629105, 8640224, 9235899, 9651366, 10347222, 10362779 and 11 more].
SLC12A1 catalyses a step that precedes the step catalysed by SLC5A1 [PMID 1372904, 2490366, 7537337, 7629105, 7789985, 8063771 and 15 more]; SLC5A10 [PMID 1372904, 1415574, 7537337, 7629105, 7789985, 8282810 and 8 more]; SLC5A11 [PMID 1372904, 7537337, 7629105, 7789985, 8640224, 10617769 and 6 more]; SLC5A12 [PMID 1372904, 1415574, 7537337, 7629105, 7789985, 8282810 and 8 more]; SLC5A2 [PMID 1372904, 1415574, 7537337, 7629105, 7789985, 8282810 and 8 more]; SLC5A3 [PMID 1372904, 1415574, 2490366, 7537337, 7629105, 7789985 and 19 more]; SLC5A5 [PMID 1372904, 2490366, 7537337, 7629105, 7789985, 8063771 and 13 more]; SLC5A7 [PMID 7629105, 8640224, 10617769, 11027560, 11068039, 12657561 and 2 more]; SLC5A9 [PMID 1372904, 1415574, 7537337, 7629105, 7789985, 8282810 and 9 more]; SLC6A1 [PMID 7629105, 8640224, 10617769, 12657561, 12719981, 12739168]; SLC6A11 [PMID 7629105, 8640224, 10617769, 12657561, 12719981, 12739168]; SLC6A12 [PMID 7629105, 8640224, 10617769, 12657561, 12719981, 12739168]; SLC6A13 [PMID 7629105, 8640224, 10617769, 12657561, 12719981, 12739168]; SLC6A14 [PMID 1348489, 1376926, 7534987, 7629105, 8640224, 8954799 and 17 more]; SLC6A2 [PMID 7629105, 8640224, 10617769, 12657561, 12719981, 12739168]; SLC6A20 [PMID 7629105, 8640224, 10617769, 12657561, 12739168, 15632147 and 4 more]; SLC6A3 [PMID 7629105, 8640224, 10617769, 12657561, 12719981, 12739168]; SLC6A4 [PMID 7629105, 8640224, 10617769, 12657561, 12719981, 12739168]; SLC6A5 [PMID 7629105, 8640224, 10617769, 12657561, 12719981, 12739168]; SLC6A6 [PMID 1324004, 2206910, 7629105, 8010975, 8640224, 10617769 and 7 more]; SLC6A7 [PMID 7629105, 8640224, 10617769, 12657561, 12719981, 12739168]; SLC6A8 [PMID 7629105, 8640224, 10617769, 12657561, 12719981, 12739168]; SLC7A1 [PMID 1348489, 1376926, 7534987, 7629105, 8640224, 8954799 and 14 more]; SLC7A2 [PMID 1348489, 1376926, 7534987, 7629105, 8640224, 8954799 and 14 more]; SLC7A3 [PMID 1348489, 1376926, 7534987, 7629105, 8640224, 8954799 and 14 more].
SLC12A1 catalyses a step that precedes the step catalysed by SLC7A5 [PMID 7629105, 8640224, 10617769, 12657561, 12739168, 14770309 and 1 more]; SLC7A6 [PMID 7629105, 8640224, 10617769, 11546643, 12657561, 12739168 and 3 more]; SLC7A7 [PMID 7629105, 8640224, 10617769, 11546643, 12657561, 12739168 and 2 more]; SLC7A9 [PMID 7629105, 8640224, 10617769, 12657561, 12739168, 12811560]; SLC8A2 [PMID 2484986, 7629105, 8640224, 10617769, 12406570, 12657561 and 1 more]; SLC9A1 [PMID 2536298, 2581505, 7629105, 7631746, 7759094, 8199403 and 8 more]; SLC9A2 [PMID 2536298, 2581505, 7629105, 7631746, 7759094, 8199403 and 8 more]; SLC9A3 [PMID 2536298, 2581505, 7629105, 7631746, 7759094, 8199403 and 8 more]; SLC9A4 [PMID 2536298, 2581505, 7629105, 7631746, 7759094, 8199403 and 8 more]; SLC9A7 [PMID 7629105, 8640224, 10617769, 11279194, 11940519, 12657561 and 2 more]; SLC9A8 [PMID 7629105, 8640224, 10617769, 11279194, 12657561, 12739168 and 1 more].
SLC12A1 controls transport of the chemical Sodium [PMID 7629105, 8640224, 10617769, 12657561, 12739168]; ammonium [PMID 7629105, 8640224, 10617769, 12657561, 12739168]; chloride [PMID 7629105, 8640224, 10617769, 12657561, 12739168]; potassium(1+) [PMID 7629105, 8640224, 10617769, 12657561, 12739168].